Automatic matches of the figure's words to Homo sapiens gene names (unchecked): TNFSF14, IRF6, ERCC8, CSH1, HSPA9, FOS, TNF, NFKB1, IL6, CCL2

Caption: Immune dysregulation as a shared mechanism linking circadian disruption, emotion-related pathways, and myopia development. Disrupted light–dark cycles can induce circadian misalignment and heightened pro-inflammatory signaling, leading to altered cytokine levels (e.g., IL-6, TNF-α) that modulate both emotional regulation and autonomic balance. These immune-mediated changes may subsequently influence retinal and scleral remodeling processes and contribute to refractive development. CCL2 C–C motif chemokine ligand 2, CsA cyclosporin A, IL-6 interleukin-6, LPS lipopolysaccharide, NF-κB nuclear factor kappa-light-chain-enhancer of activated B cells, PG prostaglandin, TNF-α tumor necrosis factor-alpha, c-Fos cellular proto-oncogene Fos
Paper: The Light–Eye–Brain Axis: Neurobiological Links Between Mood Disorders and Myopia—A Narrative Review. Cong-Ying Li, et al. Ophthalmol Ther. 2026 Feb 3;15(3). PMC12976274, F3
Pathway figure: Immune dysregulation as a shared mechanism linking circadian disruption, emotion-related pathways, and myopia development
